A KEGG ortholog group

Pathways:
- Ribosome (map03010)

Functional classification:
- KEGG Orthology (KO) > Brite Hierarchies > Protein families: genetic information processing > Ribosome
- Ribosome > Ribosomal proteins > Mitochondria/ Chloroplast > Large subunit
- Ribosomal proteins [br01610.html] > Ribosomal proteins in prokaryotes and eukaryotes

The ortholog described above: large subunit ribosomal protein L51
KEGG ortholog K17432
Symbol: MRPL51

Genes in model organisms:
- Homo sapiens (human): MRPL51
- Mus musculus (house mouse): Mrpl51
- Drosophila melanogaster (fruit fly): mRpL51
- Caenorhabditis elegans (nematode): mrpl-51
- Rattus norvegicus (rat): Mrpl51
- Danio rerio (zebrafish): mrpl51

Cross-references:
- GO: 0005762

References:
- Koc EC et al. The large subunit of the mammalian mitochondrial ribosome. Analysis of the complement of ribosomal proteins present. J Biol Chem 276:43958-69 (2001) PMID:11551941
